Equation: N-amidino-L-aspartate + H2O = urea + L-aspartate
Left side:
- N-amidino-L-aspartate [N-amidino-L-aspartate(1−)]: CHEBI:58005; formula C5H8N3O4, charge -1; SMILES NC(=[NH2+])N[C@@H](CC(=O)[O-])C(=O)[O-]
- H2O [water]: CHEBI:15377; formula H2O, charge 0; SMILES O
Right side:
- urea: CHEBI:16199; formula CH4N2O, charge 0; SMILES NC(N)=O
- L-aspartate [L-aspartate(1−)]: CHEBI:29991; formula C4H6NO4, charge -1; SMILES [NH3+][C@@H](CC(=O)[O-])C(=O)[O-]
Reaction SMILES (left to right): NC(=[NH2+])N[C@@H](CC(=O)[O-])C(=O)[O-].[H]O[H]>>NC(N)=O.[NH3+][C@@H](CC(=O)[O-])C(=O)[O-]
Status: approved, chemically balanced.

Literature: PMID:4651648

Enzyme classification: EC 3.5.3.14, amidinoaspartase
Gene Ontology function: GO:0047660 amidinoaspartase activity
Cross-references: MetaCyc AMIDINOASPARTASE-RXN; KEGG R00777
Rhea entry RHEA:14849.
